DNA containing guanine (Homo sapiens): relations recorded in HumanCyc
These relations were computed from reaction records, so a cited paper may support only one of the underlying steps.

DNA containing guanine is produced from DNA containing 6-O-methylguanine; peptidyl-cysteine.